beta-Naphthoflavone
Heteropneustes fossilis, Comparative Toxicogenomics Database, MeSH D019324

Beta-Naphthoflavone results in increased activity of protein:
- CYP1A (PMID 10789498)

Interactions in context:
- Copper inhibits the reaction [beta-Naphthoflavone results in increased activity of CYP1A protein] (PMID 11437463)
- Copper Sulfate inhibits the reaction [beta-Naphthoflavone results in increased activity of CYP1A protein] (PMID 11437463)
